MNXR120751: (4-hydroxyphenyl)alkanoate synthase

Reaction: 8 malonyl-CoA (MNXM1106093) + O-[S-(4-hydroxybenzyl)pantetheine-4'-phosphoryl]serine residue (MNXM166385) + 24 H(+) (MNXM1) + 16 NADPH (MNXM738702) = 8 CO2 (MNXM13) + O-(S-17-(4-hydroxyphenyl)-heptadecanoylpantetheine-4'-phosphoryl)serine residue (MNXM163527) + 16 NADP(+) (MNXM5) + 8 CoA (MNXM727276) + 8 H2O (WATER)
Mass and charge balanced.
Compounds:
- malonyl-CoA (MNXM1106093; chebi:57384), C24H33N7O19P3S, charge -5, SMILES CC(C)(COP(=O)([O-])OP(=O)([O-])OC[C@H]1O[C@@H](N2C=NC3=C2N=CN=C3N)[C@H](O)[C@@H]1OP(=O)([O-])[O-])[C@@H](O)C(=O)NCCC(=O)NCCSC(=O)CC(=O)[O-]
- O-[S-(4-hydroxybenzyl)pantetheine-4'-phosphoryl]serine residue (MNXM166385; chebi:138321), C21H29N3O10PS*2, charge -1, SMILES [*]N[C@@H](COP(=O)([O-])OCC(C)(C)[C@@H](O)C(=O)NCCC(=O)NCCSC(=O)C1=CC=C(O)C=C1)C([*])=O
- H(+) (MNXM1; mnx:PROTON), H, charge 1, SMILES [H+]
- NADPH (MNXM738702; chebi:57783), C21H26N7O17P3, charge -4, SMILES NC(=O)C1=CN([C@@H]2O[C@H](COP(=O)([O-])OP(=O)([O-])OC[C@H]3O[C@@H](N4C=NC5=C4N=CN=C5N)[C@H](OP(=O)([O-])[O-])[C@@H]3O)[C@@H](O)[C@H]2O)C=CC1
- CO2 (MNXM13; chebi:16526), CO2, charge 0, SMILES O=C=O
- O-(S-17-(4-hydroxyphenyl)-heptadecanoylpantetheine-4'-phosphoryl)serine residue (MNXM163527; chebi:133300), C37H61N3O10PS*2, charge -1, SMILES [*]N[C@@H](COP(=O)([O-])OCC(C)(C)[C@@H](O)C(=O)NCCC(=O)NCCSC(=O)CCCCCCCCCCCCCCCCC1=CC=C(O)C=C1)C([*])=O
- NADP(+) (MNXM5; chebi:58349), C21H25N7O17P3, charge -3, SMILES NC(=O)C1=CC=C[N+]([C@@H]2O[C@H](COP(=O)([O-])OP(=O)([O-])OC[C@H]3O[C@@H](N4C=NC5=C4N=CN=C5N)[C@H](OP(=O)([O-])[O-])[C@@H]3O)[C@@H](O)[C@H]2O)=C1
- CoA (MNXM727276; chebi:57287), C21H32N7O16P3S, charge -4, SMILES CC(C)(COP(=O)([O-])OP(=O)([O-])OC[C@H]1O[C@@H](N2C=NC3=C2N=CN=C3N)[C@H](O)[C@@H]1OP(=O)([O-])[O-])[C@@H](O)C(=O)NCCC(=O)NCCS
- H2O (WATER; mnx:WATER), H2O, charge 0, SMILES [H]O[H]
EC numbers: 2.3.1.261 ((4-hydroxyphenyl)alkanoate synthase)

The same reaction in each source database:
- MetaCyc RXN-17211: 4-hydroxybenzoyl-[4-hydroxyphenylalkanoate synthase] + 8 malonyl-CoA + 16 NADPH + 24 H+ => 17-(4-hydroxyphenyl)heptadecanoyl-[4-hydroxyphenylalkanoate synthase] + 8 coenzyme A + 8 CO2 + 16 NADP+ + 8 H2O
